Category: Cleavage factor Im complex subunits
Organism: Homo sapiens
Source: HGNC, mainclass

Members (3):
- CPSF6, CPSF7, NUDT21